Relations of Homo sapiens SLC7A11-AS1 in Comparative Toxicogenomics Database, through Pathway Commons

SLC7A11-AS1 is affected by BKM120 [PMID 36139627]; S-(1,2-dichlorovinyl)-L-cysteine [PMID 35811015]; cisplatin [PMID 27392435]; gold molecular entity [PMID 34973136]; hydroquinone [PMID 29221148]; lipopolysaccharide [PMID 35811015]; mono(2-ethylhexyl) phthalate [PMID 36695872]; prothioconazole [PMID 35048155]; sotorasib [PMID 36139627]; trametinib [PMID 36139627].